Pathophysiological mechanisms involved in bicuspid aortic valve (BAV)
The pathology and pathobiology of bicuspid aortic valve: State of the art and novel research perspectives . Patrick Mathieu, et al. J Pathol Clin Res. 2015 Oct;1(4):195-206. PMC4939890, F2

Schematic of pathophysiological mechanisms involved in bicuspid aortic valve (BAV). Dysregulation of NO signaling is suspected to play a role in the osteogenic transition of VICs through the Wnt pathway. Increased content of PGs and GAGs and disorganised tissue architecture could also promote lipid retention and increase the bioavailability of TGF‐β1. In addition, elevated mechanical strain promotes the production of BMP2‐4, collagen type III and cathepsins K, S, which participate in tissue remodelling in the BAV. TGF: transforming growth factor, BMP: bone morphogenetic protein, eNOS: endothelial nitric oxide synthase, Lrp5: low‐density lipoprotein receptor‐related protein 5, Runx2: runt‐related transcription factor 2, NPP1: ecto‐nucleotide pyrophosphatase/phosphodiesterase 1, ALP: alkaline phosphatase, ROCK: Rho‐associated protein kinase, NICD: Notch1 intracellular domain, Hrt: Hairy‐related family of transcription factors.

Possible Homo sapiens genes, matched automatically to the figure's text: WNT3A, LRP5, RUNX2, NOTCH1, BMP4, BMP2, SOX9, RHOA
Possible Mus musculus genes, matched automatically to the figure's text: Wnt3a, Lrp5, Runx2, Notch1, alp, Sox9, Rhoa
